A KEGG ortholog group

Pathways
* Sphingolipid metabolism (map00600)
* Lysosome (map04142)

Diseases
* Parkinson disease (H00057)
* Gaucher disease (H00126)
* Metachromatic leukodystrophy (H00127)
* Krabbe disease (H00135)
* Sphingolipidosis (H00423)
* Combined SAP deficiency (H01239)

Functional classification
* KEGG Orthology (KO) > Brite Hierarchies > Protein families: signaling and cellular processes > Exosome
* Exosome > Exosomal proteins > Exosomal proteins of other body fluids (saliva and urine)

Name of this ortholog: saposin
KEGG ortholog K12382
Symbol: PSAP, SGP1

Genes in model organisms
* Homo sapiens (human): PSAP, PSAPL1
* Mus musculus (house mouse): Psap, Psapl1
* Drosophila melanogaster (fruit fly): Sap-r
* Caenorhabditis elegans (nematode): spp-10
* Arabidopsis thaliana (thale cress): AT3G51730, AT5G01800
* Rattus norvegicus (rat): Psap, Psapl1
* Danio rerio (zebrafish): psap
* Oryza sativa japonica (Japanese rice): 136351272, 4327145, 4349589, 9267024

References
* Kuchar L et al. Prosaposin deficiency and saposin B deficiency (activator-deficient metachromatic leukodystrophy): report on two patients detected by analysis of urinary sphingolipids and carrying novel PSAP gene mutations. Am J Med Genet A 149A:613-21 (2009) doi:10.1002/ajmg.a.32712
* Hiraiwa M et al. Prosaposin: a myelinotrophic protein that promotes expression of myelin constituents and is secreted after nerve injury.
